# EEF2
Type: protein
Organism: Homo sapiens
Identifier: P13639
Protein name: Elongation factor 2

Curated causal relations that act on it:
- PPP2CA (Serine/threonine-protein phosphatase 2A catalytic subunit alpha isoform) up-regulates EEF2 by dephosphorylation at Thr57 (RAGETRFtDTRKDEQ), Thr59 (GETRFTDtRKDEQER); target modified by phosphorylation:Thr57.
  Evidence (PMID 8386634; Homo sapiens): Protein phosphatases-2a and -2c (pp-2a and pp-2c) can each efficiently dephosphorylate phosphorylated eef-2
- 2-(3-amino-3-carboxypropyl)histidine synthase complex (complex: DPH2, DPH1) down-regulates the activity of EEF2 by chemical modification.
  Evidence (PMID 31463593; Homo sapiens): Diphthamide, the target of diphtheria toxin, is a post-translationally modified histidine residue found in archaeal and eukaryotic translation elongation factor 2 (EF2). In the first step of diphthamide biosynthesis, a [4Fe-4S] cluster-containing radical SAM enzyme, Dph1-Dph2 heterodimer in eukaryotes or Dph2 homodimer in archaea, cleaves S-adenosylmethionine and transfers the 3-amino-3-carboxypropyl group to EF2. Dph1-Dph2 heterodimer is a non-canonical radical SAM enzyme that transfers the ACP group from SAM to EF2.
- DPH5 (Diphthine methyl ester synthase) down-regulates the activity of EEF2 by methylation at His715 (TLHADAIhRGGGQII).
  Evidence (PMID 23486472; Homo sapiens): Analysis of EF2 in the mutant cells revealed a novel form of diphthamide with an additional methyl group that prevented ADP-ribosylation and inactivation of EF2. The abnormal methylation appeared to be catalyzed by DPH5.
- CSK (Tyrosine-protein kinase CSK) down-regulates the quantity of EEF2 by phosphorylation.
  Evidence (PMID 24648518; Homo sapiens): C-terminal Src kinase (Csk)-mediated phosphorylation of eukaryotic elongation factor 2 (eEF2) promotes proteolytic cleavage and nuclear translocation of eEF2. In this report, we show that eukaryotic elongation factor 2 (eEF2) is a new protein substrate of Csk and could locate in the nucleus.
- EEF2K (Eukaryotic elongation factor 2 kinase) down-regulates EEF2 by phosphorylation at Thr57 (RAGETRFtDTRKDEQ), Thr59 (GETRFTDtRKDEQER).
  Evidence (PMID 8386634; Homo sapiens): The eef-2 kinase could phosphorylate a synthetic peptide based on residues 49-60 of eef-2 (ragetrftdtrk), albeit only at a very low rate, and with a very high km, compared to eef-2 itself.
  Evidence (PMID 12194824; Homo sapiens, HEK-293 cell): The activation of eef2 kinase by ampk, resulting in the phosphorylation and inactivation of eef2, provides a novel mechanism for the inhibition of protein synthesis.
  Evidence (PMID 2261989; Homo sapiens): Ef-2 kinase phosphorylates ef-2 at 3 threonine residues: thr-53, thr-56, thr-58. Phosphorylation of thr56 and thr58 was found to be an ordered process, modification of thr56 preceding, and apparently being required for, phosphorylation of thr58.
  Evidence (PMID 8386634; Homo sapiens): Ef-2 kinase phosphorylates ef-2 at 3 threonine residues: thr-53, thr-56, thr-58. Phosphorylation of thr56 and thr58 was found to be an ordered process, modification of thr56 preceding, and apparently being required for, phosphorylation of thr58.